Ortholog: HTH-type transcriptional regulator, polysaccharide utilization system transcription regulator
KEGG ortholog K21557
Symbol: susR

## Functional classification
KEGG Orthology (KO) > Brite Hierarchies > Protein families: genetic information processing > Transcription factors
Transcription factors > Prokaryotic type > Helix-turn-helix > Other families

## References
D'Elia JN and Salyers AA. Effect of regulatory protein levels on utilization of starch by Bacteroides thetaiotaomicron. J Bacteriol 178:7180-6 (1996) PMID:8955400
